FOXO3 (forkhead box O3)
Signalling relations curated in SPIKE. Organism: Homo sapiens.

- Member of: Foxos (family)
- Upstream: MIR155 inhibits (-) FOXO3. Luciferase activity assay [Kong 2010, PMID 20371610]
- Upstream: SGK1 inhibits (-) FOXO3 by phosphorylation [Maiese 2009, PMID 18985696]
- Upstream: IKK inhibits (-) FOXO3 by phosphorylation [Maiese 2009, PMID 18985696]
- Upstream: 14-3-3 inhibits (-) FOXO3 by physical interaction [Maiese 2009, PMID 18985696]
- Upstream: AKT1 inhibits (-) FOXO3 by phosphorylation [van der Horst 2007, PMID 17522590]
- Upstream: CTNNB1 activates (+) FOXO3 by physical interaction [Tothova 2007, PMID 17254970]
- Upstream: SIRT1 inhibits (-) the regulation of FASLG by FOXO3 by deacetylation, acting on FOXO3 [Brunet 2004, PMID 14976264]
- Upstream: SIRT1 activates (+) FOXO3 by deacetylation. SIRT1 attenuates FOXO3-dependent apoptosis in the presence of stress stimuli. By deacetylating FOXO transcription factors, SIRT1 might tip FOXO-dependent responses away from cell death and toward stress resistance. [Brunet 2004, PMID 14976264]
- Upstream: SIRT1 activates (+) the regulation of CDKN1B by FOXO3 by deacetylation, acting on FOXO3 [Brunet 2004, PMID 14976264]
- Upstream: SIRT1 activates (+) the regulation of GADD45A by FOXO3 by deacetylation, acting on FOXO3 [Brunet 2004, PMID 14976264]
- Upstream: SIRT1 inhibits (-) FOXO3 by deacetylation. Inhibition of the apoptotic-related genes that are transcriptionaly upregulated ny foxo3 and other foxos. [Motta 2004, PMID 14980222] [Brunet 2004, PMID 14976264]
- Upstream: AR inhibits (-) FOXO3 by physical interaction [van der Vos 2008, PMID 18391971]
- Upstream: SHC1 inhibits (-) FOXO3 by phosphorylation [Hu 2005, PMID 15930121]
- Upstream: STK4 activates (+) FOXO3 by phosphorylation [Lehtinen 2006, PMID 16751106] [Maiese 2009, PMID 18985696]
- Downstream: FOXO3 activates (+) BCL2L11 by transcription regulation [Dijkers 2000, PMID 11050388]
- Downstream: FOXO3 activates (+) SCP2 by transcription regulation [van der Horst 2007, PMID 17522590]
- Downstream: FOXO3 activates (+) FASLG by transcription regulation [Yang 2006, PMID 16865280] [Brunet 1999, PMID 10102273] [Brunet 2004, PMID 14976264]
- Downstream: FOXO3 activates (+) CDKN1B by transcription regulation [Brunet 2004, PMID 14976264]
- Downstream: FOXO3 activates (+) GADD45A by transcription regulation [Brunet 2004, PMID 14976264]
- Downstream: FOXO3 activates (+) PINK1 by translational regulation [Mei 2009, PMID 19276113]
- Downstream: FOXO3 activates (+) ATM by physical interaction [Tsai 2008, PMID 18344987]
- Downstream: FOXO3 activates (+) SOD2 by transcription regulation [Kops 2002, PMID 12239572]
- Downstream: FOXO3 regulates (effect not stated) SOD2 by transcription regulation [Kops 2002, PMID 12239572]
- Downstream: FOXO3 activates (+) RBL2 by transcription regulation [Kops 2002, PMID 11884591]
- Downstream: FOXO3 activates (+) PIK3CA by transcription regulation [Hui 2008, PMID 18644865]
- Downstream: FOXO3 activates (+) ABCB1 by transcription regulation [Hui 2008, PMID 18347152]
- Downstream: FOXO3 inhibits (-) NOS3 by transcription regulation [Potente 2005, PMID 16100571]
- Downstream: FOXO3 inhibits (-) ID1 by transcription regulation [Birkenkamp 2007, PMID 17132628]
- Downstream: FOXO3 regulates (effect not stated) ID1 by transcription regulation [Birkenkamp 2007, PMID 17132628]
- Downstream: FOXO3 activates (+) G6PC1 by transcription regulation [Onuma 2006, PMID 16840535]
- Downstream: FOXO3 activates (+) ESR1 by transcription regulation [Guo 2004, PMID 15367686]
- Downstream: FOXO3 regulates (effect not stated) ESR1 by transcription regulation [Haedo 2006, PMID 16807346]
- Downstream: FOXO3 activates (+) CDKN2D by transcription regulation [Katayama 2008, PMID 17873901]
- Downstream: FOXO3 activates (+) CDKN2B by transcription regulation [Katayama 2008, PMID 17873901]
- Downstream: FOXO3 activates (+) DUSP6 by transcription regulation [Delpuech 2007, PMID 17452451]
- Downstream: FOXO3 activates (+) DUSP5 by transcription regulation [Delpuech 2007, PMID 17452451]
- Downstream: FOXO3 activates (+) BNIP3L by transcription regulation [Real 2005, PMID 16166289]
- Downstream: FOXO3 activates (+) BCL6 by transcription regulation [Fernandez de Mattos 2004, PMID 15509806]
- Downstream: FOXO3 activates (+) CDKN1A by transcription regulation [Seoane 2004, PMID 15084259]
- Downstream: FOXO3 activates (+) CAT by transcription regulation [Nemoto 2002, PMID 11884717]
- Downstream: FOXO3 activates (+) PRDX3 by transcription regulation [Chiribau 2008, PMID 18195003]
- Downstream: FOXO3 regulates (effect not stated) BCL2L11 by transcription regulation [Essafi 2005, PMID 15688014]
- Downstream: FOXO3 regulates (effect not stated) TNFSF10 by transcription regulation [Modur 2002, PMID 12351634]
- Downstream: FOXO3 activates (+) KLF4 by transcription regulation [Yusuf 2008, PMID 18375530]
- Downstream: FOXO3 activates (+) TNFSF10 by transcription regulation [Modur 2002, PMID 12351634]
- Interacts with: ESR2 [PMID 18312651]; EP300 [PMID 11896584]; FOXM1 (IP) [PMID 16809346]; FOXG1 (IP) [PMID 15084259, 18391971]; ATM [PMID 18344987]; PPP2CA [PMID 17322870, 19029949]; MAPK1 [PMID 10102273]; CTNNB1 [PMID 15905404]; RUNX3 [PMID 16373335]; SGK1 [PMID 11154281]; STK4 [PMID 16751106]; KAT2B [PMID 14976264]; HIF1A [PMID 18268343]; TP53 [PMID 16757565]; AKT1 [PMID 10102273]; IKBKB [PMID 15084260]; SIRT3 (IP) [PMID 18781224]; SIRT1 [PMID 14980222, 15917664]; USP7 [PMID 16964248]; SIRT2 [PMID 17521387]; PRMT1 [PMID 18951090]; YWHAZ [PMID 10102273]; YWHAB [PMID 16751106]; ESR1 [PMID 18312651]; MDM2 [PMID 10102273]
- Interacts with: SMAD4 [PMID 15084259]; SMAD3 [PMID 15084259]